Bin3 (MGI:MGI:1929883)
Organism: Mus musculus
Type: Gene Ontology causal activity model

Annotated activities:
- Bin3 acts causally upstream of or within skeletal muscle fiber development (occurs in skeletal muscle tissue; happens during skeletal muscle tissue regeneration) [mutant phenotype: PMID 23872330]
- Bin3 acts causally upstream of or within regulation of lamellipodium assembly (occurs in muscle cell) [mutant phenotype: PMID 23872330]
- Bin3 acts causally upstream of or within myoblast migration involved in skeletal muscle regeneration (occurs in muscle cell) [mutant phenotype: PMID 23872330]
- Bin3 acts causally upstream of or within skeletal muscle tissue regeneration (occurs in tibialis anterior) [mutant phenotype: PMID 23872330]
Other statements:
- Bin3 (located in actin cytoskeleton (part of muscle cell)) [direct assay: PMID 23872330]